MNXR120478: reaction in the MetaNetX namespace

Reaction: S-adenosyl-L-homocysteine (MNXM1102167) + 2 H(+) (MNXM1) + N(omega),N'(omega)-dimethyl-L-argininyl residue (MNXM63044) = S-adenosyl-L-methionine (MNXM1363767) + N(omega)-methyl-L-arginine residue (MNXM727827)
Mass and charge balanced.
Compounds:
- S-adenosyl-L-homocysteine (MNXM1102167; chebi:57856), C14H20N6O5S, charge 0, SMILES NC1=NC=NC2=C1N=CN2[C@@H]1O[C@H](CSCC[C@H]([NH3+])C(=O)[O-])[C@@H](O)[C@H]1O
- H(+) (MNXM1; mnx:PROTON), H, charge 1, SMILES [H+]
- N(omega),N'(omega)-dimethyl-L-argininyl residue (MNXM63044; chebi:61916), C8H16N4O*2, charge 0, SMILES [*]N[C@@H](CCCN/C(=N\C)NC)C([*])=O
- S-adenosyl-L-methionine (MNXM1363767; chebi:59789), C15H23N6O5S, charge 1, SMILES C[S+](CC[C@H]([NH3+])C(=O)[O-])C[C@H]1O[C@@H](N2C=NC3=C2N=CN=C3N)[C@H](O)[C@@H]1O
- N(omega)-methyl-L-arginine residue (MNXM727827; chebi:65280), C7H15N4O*2, charge 1, SMILES [*]N[C@@H](CCCNC(=[NH2+])NC)C([*])=O

The same reaction in each source database:
- MetaCyc RXN-16892: S-adenosyl-L-methionine + a [protein]-Nomega-methyl-L-arginine = S-adenosyl-L-homocysteine + a [protein]-Nomega,N'omega-dimethyl-L-arginine + H+
